Reaction: H+ + NADPH + 5,5'-Dithiobis(2-nitrobenzoic acid) <-> NADP+ + 2 2-Nitro-5-thiobenzoic acid (SABIO-RK)
MetaNetX Reaction: MNXR172481

Arthrospira platensis: thioredoxin-disulfide reductase (EC 1.8.1.9), C6KGV1. Source: Purification of thioredoxin reductase from Spirulina platensis by affinity chromatography and investigation of kinetic properties (PMID 38110108).
  H+ + 5,5'-Dithiobis(2-nitrobenzoic acid) + NADPH => NADP+ + 2-Nitro-5-thiobenzoic acid; concentration(NADPH) 0.00024 M, Km(5,5'-Dithiobis(2-nitrobenzoic acid)) 0.0022 M, Vmax 7.385e-08 katal l^-1
  5,5'-Dithiobis(2-nitrobenzoic acid) + H+ + NADPH => NADP+ + 2-Nitro-5-thiobenzoic acid; Vmax 5.482e-08 katal l^-1, Km(NADPH) 5e-06 M, concentration(5,5'-Dithiobis(2-nitrobenzoic acid)) 0.005 M
  NADPH + 5,5'-Dithiobis(2-nitrobenzoic acid) + H+ => NADP+ + 2-Nitro-5-thiobenzoic acid; inhibited by Ag+; concentration(NADPH) 0.00024 M, IC50(Ag+) 5.7e-06 ± 2e-07 M, concentration(Ag+) 0 to 5e-06 M, concentration(5,5'-Dithiobis(2-nitrobenzoic acid)) 0.005 M
  5,5'-Dithiobis(2-nitrobenzoic acid) + H+ + NADPH => NADP+ + 2-Nitro-5-thiobenzoic acid; inhibited by Cu2+; concentration(NADPH) 0.00024 M, concentration(Cu2+) 0 to 0.002 M, IC50(Cu2+) 0.00203 ± 8e-05 M, concentration(5,5'-Dithiobis(2-nitrobenzoic acid)) 0.005 M
  5,5'-Dithiobis(2-nitrobenzoic acid) + NADPH + H+ => 2-Nitro-5-thiobenzoic acid + NADP+; inhibited by Al3+; concentration(5,5'-Dithiobis(2-nitrobenzoic acid)) 0.005 M, concentration(Al3+) 0 to 0.00175 M, concentration(NADPH) 0.00024 M, IC50(Al3+) 0.00134 ± 1e-05 M
Euglena gracilis: thioredoxin-disulfide reductase (EC 1.8.1.9), ntr1 (W8VNN5). Source: Biochemical and physiological analyses of NADPH-dependent thioredoxin reductase isozymes in Euglena gracilis (PMID 26025518).
  NADPH + H+ + 5,5'-Dithiobis(2-nitrobenzoic acid) => NADP+ + 2-Nitro-5-thiobenzoic acid; cofactor FAD; recombinant; concentration(NADPH) 2.5e-06 to 0.00015 M, Km(NADPH) 2.24e-05 ± 2.1e-06 M, kcat/Km(NADPH) 2.65e+04 M^-1 s^-1, Vmax 1.633e-05 ± 1e-06 mol s^-1 g^-1, concentration(unknown compound) 4e-07 M, concentration(5,5'-Dithiobis(2-nitrobenzoic acid)) 0.005 M, kcat 0.5917 ± 0.03833 s^-1
  H+ + NADPH + 5,5'-Dithiobis(2-nitrobenzoic acid) => 2-Nitro-5-thiobenzoic acid + NADP+; cofactor FAD; recombinant; Km(5,5'-Dithiobis(2-nitrobenzoic acid)) 0.0024 ± 0.0005 M, Vmax 2.417e-05 ± 3.667e-06 mol s^-1 g^-1, concentration(5,5'-Dithiobis(2-nitrobenzoic acid)) 0.0005 to 0.02 M, concentration(NADPH) 0.00015 M, kcat 0.8817 ± 0.1317 s^-1, kcat/Km(5,5'-Dithiobis(2-nitrobenzoic acid)) 377 M^-1 s^-1, concentration(unknown compound) 4e-07 M
Euglena gracilis: thioredoxin-disulfide reductase (EC 1.8.1.9), ntr3 (W8VVL6). Source: Biochemical and physiological analyses of NADPH-dependent thioredoxin reductase isozymes in Euglena gracilis (PMID 26025518).
  5,5'-Dithiobis(2-nitrobenzoic acid) + NADPH + H+ => NADP+ + 2-Nitro-5-thiobenzoic acid; cofactor FAD; Vmax 3.167e-05 ± 3.333e-06 mol s^-1 g^-1, kcat 1.225 ± 0.1283 s^-1, Km(5,5'-Dithiobis(2-nitrobenzoic acid)) 0.0119 ± 0.0017 M, kcat/Km(5,5'-Dithiobis(2-nitrobenzoic acid)) 103 M^-1 s^-1, concentration(5,5'-Dithiobis(2-nitrobenzoic acid)) 0.0005 to 0.02 M, concentration(Enzyme) 4e-07 M, concentration(NADPH) 0.00015 M
  5,5'-Dithiobis(2-nitrobenzoic acid) + H+ + NADPH => NADP+ + 2-Nitro-5-thiobenzoic acid; cofactor FAD; concentration(Enzyme) 4e-07 M, concentration(5,5'-Dithiobis(2-nitrobenzoic acid)) 0.005 M, concentration(NADPH) 2.5e-06 to 0.00015 M, Km(NADPH) 2.47e-05 ± 3.4e-06 M, Vmax 2.5e-05 ± 1.5e-06 mol s^-1 g^-1, kcat 0.9667 ± 0.05667 s^-1, kcat/Km(NADPH) 3.95e+04 M^-1 s^-1
Euglena gracilis: thioredoxin-disulfide reductase (EC 1.8.1.9), ntr2 (W8VZ54). Source: Biochemical and physiological analyses of NADPH-dependent thioredoxin reductase isozymes in Euglena gracilis (PMID 26025518).
  H+ + 5,5'-Dithiobis(2-nitrobenzoic acid) + NADPH => 2-Nitro-5-thiobenzoic acid + NADP+; cofactor FAD; recombinant; concentration(5,5'-Dithiobis(2-nitrobenzoic acid)) 0.005 M, concentration(NADPH) 2.5e-06 to 0.00015 M, kcat 6.383 ± 1.233 s^-1, kcat/Km(NADPH) 1.22e+06 M^-1 s^-1, Km(NADPH) 5.6e-06 ± 2.2e-06 M, Vmax 0.000117 ± 2.25e-05 mol s^-1 g^-1, concentration(unknown compound) 2e-08 M
  H+ + 5,5'-Dithiobis(2-nitrobenzoic acid) + NADPH => 2-Nitro-5-thiobenzoic acid + NADP+; cofactor FAD; recombinant; kcat/Km(5,5'-Dithiobis(2-nitrobenzoic acid)) 4330 M^-1 s^-1, concentration(5,5'-Dithiobis(2-nitrobenzoic acid)) 0.0005 to 0.02 M, kcat 10.7 ± 0.8333 s^-1, Km(5,5'-Dithiobis(2-nitrobenzoic acid)) 0.0025 ± 0.0003 M, concentration(unknown compound) 2e-08 M, concentration(NADPH) 0.00015 M, Vmax 0.0001967 ± 1.5e-05 mol s^-1 g^-1
Methanosarcina acetivorans: thioredoxin-disulfide reductase (EC 1.8.1.9), MA_1368 (Q8TR16). Source: Molecular characterization of the thioredoxin system from Methanosarcina acetivorans (PMID 25112424).
  NADPH + 5,5'-Dithiobis(2-nitrobenzoic acid) + H+ => 2-Nitro-5-thiobenzoic acid + NADP+; cofactor FAD; rate law Michaelis-Menten; recombinant; kcat/Km(NADPH) 1.033e+05 M^-1 s^-1, concentration(unknown compound) 5e-07 M, concentration(5,5'-Dithiobis(2-nitrobenzoic acid)) 0.001 M, Km(NADPH) 6.3e-06 ± 5e-07 M, concentration(NADPH) 1e-06 to 2e-05 M, kcat 0.65 s^-1
Mus musculus: thioredoxin-disulfide reductase (EC 1.8.1.9), Txnrd3 (Q99MD6). Source: Selenoprotein oxidoreductase with specificity for thioredoxin and glutathione systems (PMID 11259642).
  NADPH + H+ + 5,5'-Dithiobis(2-nitrobenzoic acid) => NADP+ + 2-Nitro-5-thiobenzoic acid; tissue testis; cofactor FAD; rate law Michaelis-Menten; pH 7, 25 °C; concentration(NADPH) 0.0002 M, concentration(5,5'-Dithiobis(2-nitrobenzoic acid)) 1.25e-06 to 0.000425 M, Km(5,5'-Dithiobis(2-nitrobenzoic acid)) 1.47e-05 M, kcat 6.533 s^-1
  H+ + 5,5'-Dithiobis(2-nitrobenzoic acid) + NADPH => 2-Nitro-5-thiobenzoic acid + NADP+; tissue testis; cofactor FAD; rate law Michaelis-Menten; pH 7, 25 °C; concentration(5,5'-Dithiobis(2-nitrobenzoic acid)) 0.005 M, concentration(NADPH) 2e-06 to 6e-05 M, Km(NADPH) 1.07e-05 M
Mus musculus: thioredoxin-disulfide reductase (EC 1.8.1.9), Txnrd1 (Q9JMH6). Source: Selenoprotein oxidoreductase with specificity for thioredoxin and glutathione systems (PMID 11259642).
  NADPH + 5,5'-Dithiobis(2-nitrobenzoic acid) + H+ => 2-Nitro-5-thiobenzoic acid + NADP+; tissue liver; cofactor FAD; rate law Michaelis-Menten; pH 7, 25 °C; kcat 86.33 s^-1, Km(5,5'-Dithiobis(2-nitrobenzoic acid)) 0.000212 M, concentration(5,5'-Dithiobis(2-nitrobenzoic acid)) 1.25e-06 to 0.000425 M, concentration(NADPH) 0.0002 M
  H+ + 5,5'-Dithiobis(2-nitrobenzoic acid) + NADPH => NADP+ + 2-Nitro-5-thiobenzoic acid; tissue liver; cofactor FAD; rate law Michaelis-Menten; pH 7, 25 °C; concentration(5,5'-Dithiobis(2-nitrobenzoic acid)) 0.005 M, Km(NADPH) 1.96e-05 M, concentration(NADPH) 2e-06 to 6e-05 M
Mycobacterium tuberculosis: mycothione reductase (EC 1.8.1.15), mtr (P9WHH3). Source: Expression, purification, and characterization of Mycobacterium tuberculosis mycothione reductase (PMID 10512639).
  NADPH + 5,5'-Dithiobis(2-nitrobenzoic acid) + H+ => NADP+ + 2-Nitro-5-thiobenzoic acid; cofactor FAD; rate law Michaelis-Menten; recombinant; pH 7.6; Km(5,5'-Dithiobis(2-nitrobenzoic acid)) 0.0033 ± 0.0007 M, concentration(NADPH) 0.0002 M
Rattus norvegicus: thioredoxin-disulfide reductase (EC 1.8.1.9), Txnrd2 (Q9Z0J5). Source: Control of the NADPH supply and GSH recycling for oxidative stress management in hepatoma and liver mitochondria (PMID 30053395).
  5,5'-Dithiobis(2-nitrobenzoic acid) + H+ + NADPH => NADP+ + 2-Nitro-5-thiobenzoic acid; tissue AS-30D; Vmax 1.067e-07 ± 5e-08 katal g^-1, concentration(5,5'-Dithiobis(2-nitrobenzoic acid)) 0.0025 M, concentration(NADPH) 0.0002 M, concentration(Enzyme) 0.04 to 0.22 mg/ml
  H+ + NADPH + 5,5'-Dithiobis(2-nitrobenzoic acid) => NADP+ + 2-Nitro-5-thiobenzoic acid; tissue liver; Vmax 1.833e-07 ± 1e-07 katal g^-1, concentration(5,5'-Dithiobis(2-nitrobenzoic acid)) 0.0025 M, concentration(NADPH) 0.0002 M, concentration(Enzyme) 0.04 to 0.22 mg/ml
  H+ + NADPH + 5,5'-Dithiobis(2-nitrobenzoic acid) => 2-Nitro-5-thiobenzoic acid + NADP+; tissue heart; concentration(5,5'-Dithiobis(2-nitrobenzoic acid)) 0.0025 M, concentration(Enzyme) 0.04 to 0.22 mg/ml, concentration(NADPH) 0.0002 M, Vmax 2.333e-07 katal g^-1
Solanum lycopersicum: thioredoxin-disulfide reductase (EC 1.8.1.9). Source: Isolation and characterization of thioredoxin and NADPH- dependent thioredoxin reductase from tomato (Solanum lycopersicum) (PMID 22027005).
  5,5'-Dithiobis(2-nitrobenzoic acid) + H+ + NADPH => 2-Nitro-5-thiobenzoic acid + NADP+; tissue leaf; cofactor FAD; rate law Michaelis-Menten; recombinant; concentration(NADPH) 0.0001 M, Km(5,5'-Dithiobis(2-nitrobenzoic acid)) 1.86e-05 M, kcat/Km(5,5'-Dithiobis(2-nitrobenzoic acid)) 9.5e+04 M^-1 s^-1, kcat 1.77 s^-1, concentration(unknown compound) 1e-07 M